Pathway: glycine biosynthesis
Organism: Streptococcus sanguinis (strain SK36)

Class: Amino-acid biosynthesis

Sub-pathway: glycine from L-serine
Step 1 of 1: Serine hydroxymethyltransferase, gene glyA (SSA_1155), UniProt A3CN08, EC 2.1.2.1
  (6R)-5,10-methylene-5,6,7,8-tetrahydrofolate + glycine + H2O = (6S)-5,6,7,8-tetrahydrofolate + L-serine [RHEA:15481]
  Cofactors: pyridoxal 5'-phosphate
  Location: Cytoplasm
  Function: Catalyzes the reversible interconversion of serine and glycine with tetrahydrofolate (THF) serving as the one-carbon carrier. This reaction serves as the major source of one-carbon groups required for the biosynthesis of purines, thymidylate, methionine, and other important biomolecules. Also exhibits THF-independent aldolase activity toward beta-hydroxyamino acids, producing glycine and aldehydes, via a retro-aldol mechanism.
  Evidence for the pathway: by sequence model
